Type I interferon (IFN) gene induction by IFN regulatory factors (IRFs) on innate recognition of cytosolic nucleic acids
The Interferon (IFN) Class of Cytokines and the IFN Regulatory Factor (IRF) Transcription Factor Family. Hideo Negishi, et al. Cold Spring Harb Perspect Biol. 2018 Nov;10(11):a028423. PMC6211389, F3

Schematic illustration of type I interferon (IFN) gene induction by IFN regulatory factors (IRFs) on innate recognition of cytosolic nucleic acids. Type I IFN genes, particularly IFN-β, are induced via TIR domain-containing adaptor, including IFN-β (TRIF) downstream of TLR3 and TLR4 signaling pathways, and via myeloid differentiation primary-response protein 88 (MyD88) downstream of TLR7 and TLR9 signaling pathways. Further, the TRIF pathway signals exclusively to IRF3 to induce IFN-β gene expression. IRF7 may also be involved for TLR3-, but not for retinoic acid-inducible gene I (RIG-I)-like receptor (RLR)4-mediated type I IFN gene induction. In the MyD88 pathway, IRF1, IRF5, and IRF7 form a complex with MyD88. Among MyD88-bound IRFs, IRF7 is critical for the robust induction of type I IFN in plasmacytoid dendritic cells (pDCs). IRF5 is partially involved in type I IFN gene induction in pDCs, whereas IRF1 is important for expression of type I IFNs in conventional DCs (cDCs). In contrast, IRF8 is involved in the expression of type I IFN genes in pDCs, but does not bind to MyD88. IRF3 also does not bind to MyD88, but is involved in Listeria monocytogenes–mediated type I IFN gene induction in pDCs.

Automatic matches of the figure's words to Homo sapiens gene names (unchecked): MAVS, CGAS, DDX41, IFI16, TBK1, IRF3, IRF7, IRF8, IRF5
